Lipid IV(A) biosynthesis in Sulfurimonas denitrificans (strain ATCC 33889 / DSM 1251) (Thiomicrospira denitrificans (strain ATCC 33889 / DSM 1251))

Class: Glycolipid biosynthesis

Sub-pathway: lipid IV(A) from (3R)-3-hydroxytetradecanoyl-[acyl-carrier-protein] and UDP-N-acetyl-alpha-D-glucosamine
Step 1 of 6: Acyl-[acyl-carrier-protein]--UDP-N-acetylglucosamine O-acyltransferase, gene lpxA (Suden_1463), UniProt Q30QJ1, EC 2.3.1.129
  a (3R)-hydroxyacyl-[ACP] + UDP-N-acetyl-alpha-D-glucosamine = a UDP-3-O-[(3R)-3-hydroxyacyl]-N-acetyl-alpha-D-glucosamine + holo-[ACP] [RHEA:67812]
  Location: Cytoplasm
  Evidence for the pathway: by sequence model
Step 2 of 6: UDP-3-O-acyl-N-acetylglucosamine deacetylase, gene lpxC (Suden_0672), UniProt Q30ST0, EC 3.5.1.108
  a UDP-3-O-[(3R)-3-hydroxyacyl]-N-acetyl-alpha-D-glucosamine + H2O = a UDP-3-O-[(3R)-3-hydroxyacyl]-alpha-D-glucosamine + acetate [RHEA:67816]
  Cofactors: Zn(2+)
  Evidence for the pathway: by sequence model
